Curated chemical-gene interactions, Comparative Toxicogenomics Database
Organism: Homo sapiens

The compound results in decreased expression of mRNA:
- H2AC21, NRF1, RNA5SP144, RNU6-1024P, RNU6-1281P, RNU7-75P, SNORA54, TFPI (PMID 28711546)

The compound affects the expression of protein:
- APOB, CYP51A1, DHCR24, DHCR7, FDFT1, SQSTM1, TYMS (PMID 32006680)

The compound results in increased expression of mRNA:
- FKSG29, LINC00396, MIR99A, RNA5SP39, RNU6-601P, TBX3 (PMID 28711546)

Effects on cell and tissue processes:
- the compound promotes the reaction [Glyphosate results in increased positive regulation of apoptotic process], in Human Umbilical Vein Endothelial Cells, Mitochondria (PMID 19105591)
- the compound promotes the reaction [Glyphosate results in increased positive regulation of apoptotic process], in HEK293 Cells, Mitochondria (PMID 19105591)
- the compound promotes the reaction [Glyphosate results in increased positive regulation of apoptotic process], in Placenta, Cell Line, Mitochondria (PMID 19105591)

Compound: polyoxyethyleneamine (MeSH C054694)
